N-tetracosanoyl-(4R)-hydroxysphinganine + NADPH + O2 + H(+) = N-(2-hydroxytetracosanoyl)-(4R)-hydroxysphinganine + NADP(+) + H2O
Rhea reaction RHEA:33667

Left side:
- N-tetracosanoyl-(4R)-hydroxysphinganine [N-tetracosanoylphytosphingosine]: CHEBI:52979; formula C42H85NO4, charge 0; SMILES CCCCCCCCCCCCCCCCCCCCCCCC(=O)N[C@@H](CO)[C@H](O)[C@H](O)CCCCCCCCCCCCCC
- NADPH [NADPH(4−)]: CHEBI:57783; formula C21H26N7O17P3, charge -4; SMILES NC(=O)C1=CN([C@@H]2O[C@H](COP(=O)([O-])OP(=O)([O-])OC[C@H]3O[C@@H](n4cnc5c(N)ncnc54)[C@H](OP(=O)([O-])[O-])[C@@H]3O)[C@@H](O)[C@H]2O)C=CC1
- O2 [dioxygen]: CHEBI:15379; formula O2, charge 0; SMILES O=O
- H(+) [hydron]: CHEBI:15378; formula H, charge 1; SMILES [H+]
Right side:
- N-(2-hydroxytetracosanoyl)-(4R)-hydroxysphinganine [N-(2-hydroxytetracosanoyl)phytosphingosine]: CHEBI:52373; formula C42H85NO5, charge 0; SMILES CCCCCCCCCCCCCCCCCCCCCCC(O)C(=O)N[C@@H](CO)[C@H](O)[C@H](O)CCCCCCCCCCCCCC
- NADP(+) [NADP(3−)]: CHEBI:58349; formula C21H25N7O17P3, charge -3; SMILES NC(=O)c1ccc[n+]([C@@H]2O[C@H](COP(=O)([O-])OP(=O)([O-])OC[C@H]3O[C@@H](n4cnc5c(N)ncnc54)[C@H](OP(=O)([O-])[O-])[C@@H]3O)[C@@H](O)[C@H]2O)c1
- H2O [water]: CHEBI:15377; formula H2O, charge 0; SMILES O
Reaction SMILES (left to right): CCCCCCCCCCCCCCCCCCCCCCCC(=O)N[C@@H](CO)[C@H](O)[C@H](O)CCCCCCCCCCCCCC.NC(=O)C1=CN([C@@H]2O[C@H](COP(=O)([O-])OP(=O)([O-])OC[C@H]3O[C@@H](N4C=NC5=C4N=CN=C5N)[C@H](OP(=O)([O-])[O-])[C@@H]3O)[C@@H](O)[C@H]2O)C=CC1.O=O.[H+]>>CCCCCCCCCCCCCCCCCCCCCCC(O)C(=O)N[C@@H](CO)[C@H](O)[C@H](O)CCCCCCCCCCCCCC.NC(=O)C1=CC=C[N+]([C@@H]2O[C@H](COP(=O)([O-])OP(=O)([O-])OC[C@H]3O[C@@H](N4C=NC5=C4N=CN=C5N)[C@H](OP(=O)([O-])[O-])[C@@H]3O)[C@@H](O)[C@H]2O)=C1.[H]O[H]
Status: approved, chemically balanced.
